enviPath rule 1-MethylenecarboxylCoA > 1-MethylcarboxylCoA: [H:11][C:2]([#1,#6:4])([#6:3]([H])([H])-[#6:10](-[#8-:8])=[O:9])[#6:1](-[#8-:6])=[O:7]>>[H][C:2]([H:11])([#1,#6:4])[#6:3]([H])(-[#6:1](-[#8-:6])=[O:7])-[#6:10](-[#8-:8])=[O:9]

[H:11][C:2]([#1,#6:4])([#6:3]([H])([H])-[#6:10](-[#8-:8])=[O:9])[#6:1](-[#8-:6])=[O:7]
[H][C:2]([H:11])([#1,#6:4])[#6:3]([H])(-[#6:1](-[#8-:6])=[O:7])-[#6:10](-[#8-:8])=[O:9]